Vorinostat (part 7 of 10)
Homo sapiens, Comparative Toxicogenomics Database, MeSH D000077337

- [NOG protein co-treated with Vorinostat co-treated with dorsomorphin co-treated with 4-(5-benzo(1,3)dioxol-5-yl-4-pyridin-2-yl-1H-imidazol-2-yl)benzamide] results in decreased expression of TMEM178A mRNA (PMID 27188386)
- [NOG protein co-treated with Vorinostat co-treated with dorsomorphin co-treated with 4-(5-benzo(1,3)dioxol-5-yl-4-pyridin-2-yl-1H-imidazol-2-yl)benzamide] results in decreased expression of TMEM35A mRNA (PMID 27188386)
- [NOG protein co-treated with Vorinostat co-treated with dorsomorphin co-treated with 4-(5-benzo(1,3)dioxol-5-yl-4-pyridin-2-yl-1H-imidazol-2-yl)benzamide] results in decreased expression of TMEM74 mRNA (PMID 27188386)
- [NOG protein co-treated with Vorinostat co-treated with dorsomorphin co-treated with 4-(5-benzo(1,3)dioxol-5-yl-4-pyridin-2-yl-1H-imidazol-2-yl)benzamide] results in decreased expression of TOR4A mRNA (PMID 27188386)
- [NOG protein co-treated with Vorinostat co-treated with dorsomorphin co-treated with 4-(5-benzo(1,3)dioxol-5-yl-4-pyridin-2-yl-1H-imidazol-2-yl)benzamide] results in decreased expression of TOX3 mRNA (PMID 27188386)
- [NOG protein co-treated with Vorinostat co-treated with dorsomorphin co-treated with 4-(5-benzo(1,3)dioxol-5-yl-4-pyridin-2-yl-1H-imidazol-2-yl)benzamide] results in decreased expression of TPD52 mRNA (PMID 27188386)
- [NOG protein co-treated with Vorinostat co-treated with dorsomorphin co-treated with 4-(5-benzo(1,3)dioxol-5-yl-4-pyridin-2-yl-1H-imidazol-2-yl)benzamide] results in decreased expression of TRIB1 mRNA (PMID 27188386)
- [NOG protein co-treated with Vorinostat co-treated with dorsomorphin co-treated with 4-(5-benzo(1,3)dioxol-5-yl-4-pyridin-2-yl-1H-imidazol-2-yl)benzamide] results in decreased expression of TSHZ3 mRNA (PMID 27188386)
- [NOG protein co-treated with Vorinostat co-treated with dorsomorphin co-treated with 4-(5-benzo(1,3)dioxol-5-yl-4-pyridin-2-yl-1H-imidazol-2-yl)benzamide] results in decreased expression of TSPAN5 mRNA (PMID 27188386)
- [NOG protein co-treated with Vorinostat co-treated with dorsomorphin co-treated with 4-(5-benzo(1,3)dioxol-5-yl-4-pyridin-2-yl-1H-imidazol-2-yl)benzamide] results in decreased expression of TTLL6 mRNA (PMID 27188386)
- [NOG protein co-treated with Vorinostat co-treated with dorsomorphin co-treated with 4-(5-benzo(1,3)dioxol-5-yl-4-pyridin-2-yl-1H-imidazol-2-yl)benzamide] results in decreased expression of TTYH1 mRNA (PMID 27188386)
- [NOG protein co-treated with Vorinostat co-treated with dorsomorphin co-treated with 4-(5-benzo(1,3)dioxol-5-yl-4-pyridin-2-yl-1H-imidazol-2-yl)benzamide] results in decreased expression of TYRO3 mRNA (PMID 27188386)
- [NOG protein co-treated with Vorinostat co-treated with dorsomorphin co-treated with 4-(5-benzo(1,3)dioxol-5-yl-4-pyridin-2-yl-1H-imidazol-2-yl)benzamide] results in decreased expression of UNC79 mRNA (PMID 27188386)
- [NOG protein co-treated with Vorinostat co-treated with dorsomorphin co-treated with 4-(5-benzo(1,3)dioxol-5-yl-4-pyridin-2-yl-1H-imidazol-2-yl)benzamide] results in decreased expression of URGCP mRNA (PMID 27188386)
- [NOG protein co-treated with Vorinostat co-treated with dorsomorphin co-treated with 4-(5-benzo(1,3)dioxol-5-yl-4-pyridin-2-yl-1H-imidazol-2-yl)benzamide] results in decreased expression of UTP18 mRNA (PMID 27188386)
- [NOG protein co-treated with Vorinostat co-treated with dorsomorphin co-treated with 4-(5-benzo(1,3)dioxol-5-yl-4-pyridin-2-yl-1H-imidazol-2-yl)benzamide] results in decreased expression of WASF1 mRNA (PMID 27188386)
- [NOG protein co-treated with Vorinostat co-treated with dorsomorphin co-treated with 4-(5-benzo(1,3)dioxol-5-yl-4-pyridin-2-yl-1H-imidazol-2-yl)benzamide] results in decreased expression of WDFY1 mRNA (PMID 27188386)
- [NOG protein co-treated with Vorinostat co-treated with dorsomorphin co-treated with 4-(5-benzo(1,3)dioxol-5-yl-4-pyridin-2-yl-1H-imidazol-2-yl)benzamide] results in decreased expression of XYLT1 mRNA (PMID 27188386)
- [NOG protein co-treated with Vorinostat co-treated with dorsomorphin co-treated with 4-(5-benzo(1,3)dioxol-5-yl-4-pyridin-2-yl-1H-imidazol-2-yl)benzamide] results in decreased expression of YPEL2 mRNA (PMID 27188386)
- [NOG protein co-treated with Vorinostat co-treated with dorsomorphin co-treated with 4-(5-benzo(1,3)dioxol-5-yl-4-pyridin-2-yl-1H-imidazol-2-yl)benzamide] results in decreased expression of ZNF22-AS1 mRNA (PMID 27188386)
- [NOG protein co-treated with Vorinostat co-treated with dorsomorphin co-treated with 4-(5-benzo(1,3)dioxol-5-yl-4-pyridin-2-yl-1H-imidazol-2-yl)benzamide] results in decreased expression of ZNF385B mRNA (PMID 27188386)
- [NOG protein co-treated with Vorinostat co-treated with dorsomorphin co-treated with 4-(5-benzo(1,3)dioxol-5-yl-4-pyridin-2-yl-1H-imidazol-2-yl)benzamide] results in decreased expression of ZNF483 mRNA (PMID 27188386)
- [NOG protein co-treated with Vorinostat co-treated with dorsomorphin co-treated with 4-(5-benzo(1,3)dioxol-5-yl-4-pyridin-2-yl-1H-imidazol-2-yl)benzamide] results in increased expression of NOG mRNA (PMID 27188386, 27188386)
- [NOG protein co-treated with Vorinostat co-treated with dorsomorphin co-treated with 4-(5-benzo(1,3)dioxol-5-yl-4-pyridin-2-yl-1H-imidazol-2-yl)benzamide] results in increased expression of NPPB mRNA (PMID 27188386)
- [NOG protein co-treated with Vorinostat co-treated with dorsomorphin co-treated with 4-(5-benzo(1,3)dioxol-5-yl-4-pyridin-2-yl-1H-imidazol-2-yl)benzamide] results in increased expression of NPR3 mRNA (PMID 27188386)
- [NOG protein co-treated with Vorinostat co-treated with dorsomorphin co-treated with 4-(5-benzo(1,3)dioxol-5-yl-4-pyridin-2-yl-1H-imidazol-2-yl)benzamide] results in increased expression of NPTX2 mRNA (PMID 27188386)
- [NOG protein co-treated with Vorinostat co-treated with dorsomorphin co-treated with 4-(5-benzo(1,3)dioxol-5-yl-4-pyridin-2-yl-1H-imidazol-2-yl)benzamide] results in increased expression of NPY mRNA (PMID 27188386)
- [NOG protein co-treated with Vorinostat co-treated with dorsomorphin co-treated with 4-(5-benzo(1,3)dioxol-5-yl-4-pyridin-2-yl-1H-imidazol-2-yl)benzamide] results in increased expression of NQO1 mRNA (PMID 27188386)
- [NOG protein co-treated with Vorinostat co-treated with dorsomorphin co-treated with 4-(5-benzo(1,3)dioxol-5-yl-4-pyridin-2-yl-1H-imidazol-2-yl)benzamide] results in increased expression of NRG2 mRNA (PMID 27188386)
- [NOG protein co-treated with Vorinostat co-treated with dorsomorphin co-treated with 4-(5-benzo(1,3)dioxol-5-yl-4-pyridin-2-yl-1H-imidazol-2-yl)benzamide] results in increased expression of NRN1 mRNA (PMID 27188386)
- [NOG protein co-treated with Vorinostat co-treated with dorsomorphin co-treated with 4-(5-benzo(1,3)dioxol-5-yl-4-pyridin-2-yl-1H-imidazol-2-yl)benzamide] results in increased expression of NRP2 mRNA (PMID 27188386)
- [NOG protein co-treated with Vorinostat co-treated with dorsomorphin co-treated with 4-(5-benzo(1,3)dioxol-5-yl-4-pyridin-2-yl-1H-imidazol-2-yl)benzamide] results in increased expression of NTM mRNA (PMID 27188386)
- [NOG protein co-treated with Vorinostat co-treated with dorsomorphin co-treated with 4-(5-benzo(1,3)dioxol-5-yl-4-pyridin-2-yl-1H-imidazol-2-yl)benzamide] results in increased expression of NUDT4 mRNA (PMID 27188386)
- [NOG protein co-treated with Vorinostat co-treated with dorsomorphin co-treated with 4-(5-benzo(1,3)dioxol-5-yl-4-pyridin-2-yl-1H-imidazol-2-yl)benzamide] results in increased expression of OLFM1 mRNA (PMID 27188386)
- [NOG protein co-treated with Vorinostat co-treated with dorsomorphin co-treated with 4-(5-benzo(1,3)dioxol-5-yl-4-pyridin-2-yl-1H-imidazol-2-yl)benzamide] results in increased expression of OLFML3 mRNA (PMID 27188386)
- [NOG protein co-treated with Vorinostat co-treated with dorsomorphin co-treated with 4-(5-benzo(1,3)dioxol-5-yl-4-pyridin-2-yl-1H-imidazol-2-yl)benzamide] results in increased expression of ONECUT2 mRNA (PMID 27188386)
- [NOG protein co-treated with Vorinostat co-treated with dorsomorphin co-treated with 4-(5-benzo(1,3)dioxol-5-yl-4-pyridin-2-yl-1H-imidazol-2-yl)benzamide] results in increased expression of OPCML mRNA (PMID 27188386)
- [NOG protein co-treated with Vorinostat co-treated with dorsomorphin co-treated with 4-(5-benzo(1,3)dioxol-5-yl-4-pyridin-2-yl-1H-imidazol-2-yl)benzamide] results in increased expression of OSBPL10 mRNA (PMID 27188386)
- [NOG protein co-treated with Vorinostat co-treated with dorsomorphin co-treated with 4-(5-benzo(1,3)dioxol-5-yl-4-pyridin-2-yl-1H-imidazol-2-yl)benzamide] results in increased expression of PAX3 mRNA (PMID 27188386)
- [NOG protein co-treated with Vorinostat co-treated with dorsomorphin co-treated with 4-(5-benzo(1,3)dioxol-5-yl-4-pyridin-2-yl-1H-imidazol-2-yl)benzamide] results in increased expression of PAX7 mRNA (PMID 27188386)
- [NOG protein co-treated with Vorinostat co-treated with dorsomorphin co-treated with 4-(5-benzo(1,3)dioxol-5-yl-4-pyridin-2-yl-1H-imidazol-2-yl)benzamide] results in increased expression of PCDH10 mRNA (PMID 27188386)
- [NOG protein co-treated with Vorinostat co-treated with dorsomorphin co-treated with 4-(5-benzo(1,3)dioxol-5-yl-4-pyridin-2-yl-1H-imidazol-2-yl)benzamide] results in increased expression of PCOLCE2 mRNA (PMID 27188386)
- [NOG protein co-treated with Vorinostat co-treated with dorsomorphin co-treated with 4-(5-benzo(1,3)dioxol-5-yl-4-pyridin-2-yl-1H-imidazol-2-yl)benzamide] results in increased expression of PCYT1B mRNA (PMID 27188386)
- [NOG protein co-treated with Vorinostat co-treated with dorsomorphin co-treated with 4-(5-benzo(1,3)dioxol-5-yl-4-pyridin-2-yl-1H-imidazol-2-yl)benzamide] results in increased expression of PDE1C mRNA (PMID 27188386)
- [NOG protein co-treated with Vorinostat co-treated with dorsomorphin co-treated with 4-(5-benzo(1,3)dioxol-5-yl-4-pyridin-2-yl-1H-imidazol-2-yl)benzamide] results in increased expression of PDE2A mRNA (PMID 27188386)
- [NOG protein co-treated with Vorinostat co-treated with dorsomorphin co-treated with 4-(5-benzo(1,3)dioxol-5-yl-4-pyridin-2-yl-1H-imidazol-2-yl)benzamide] results in increased expression of PDE3A mRNA (PMID 27188386)
- [NOG protein co-treated with Vorinostat co-treated with dorsomorphin co-treated with 4-(5-benzo(1,3)dioxol-5-yl-4-pyridin-2-yl-1H-imidazol-2-yl)benzamide] results in increased expression of PDE4DIP mRNA (PMID 27188386)
- [NOG protein co-treated with Vorinostat co-treated with dorsomorphin co-treated with 4-(5-benzo(1,3)dioxol-5-yl-4-pyridin-2-yl-1H-imidazol-2-yl)benzamide] results in increased expression of PDGFRA mRNA (PMID 27188386)
- [NOG protein co-treated with Vorinostat co-treated with dorsomorphin co-treated with 4-(5-benzo(1,3)dioxol-5-yl-4-pyridin-2-yl-1H-imidazol-2-yl)benzamide] results in increased expression of PDLIM4 mRNA (PMID 27188386)
- [NOG protein co-treated with Vorinostat co-treated with dorsomorphin co-treated with 4-(5-benzo(1,3)dioxol-5-yl-4-pyridin-2-yl-1H-imidazol-2-yl)benzamide] results in increased expression of PDYN mRNA (PMID 27188386)
- [NOG protein co-treated with Vorinostat co-treated with dorsomorphin co-treated with 4-(5-benzo(1,3)dioxol-5-yl-4-pyridin-2-yl-1H-imidazol-2-yl)benzamide] results in increased expression of PFKP mRNA (PMID 27188386)
- [NOG protein co-treated with Vorinostat co-treated with dorsomorphin co-treated with 4-(5-benzo(1,3)dioxol-5-yl-4-pyridin-2-yl-1H-imidazol-2-yl)benzamide] results in increased expression of PHLDA1 mRNA (PMID 27188386)
- [NOG protein co-treated with Vorinostat co-treated with dorsomorphin co-treated with 4-(5-benzo(1,3)dioxol-5-yl-4-pyridin-2-yl-1H-imidazol-2-yl)benzamide] results in increased expression of PHLDA2 mRNA (PMID 27188386)
- [NOG protein co-treated with Vorinostat co-treated with dorsomorphin co-treated with 4-(5-benzo(1,3)dioxol-5-yl-4-pyridin-2-yl-1H-imidazol-2-yl)benzamide] results in increased expression of PITX2 mRNA (PMID 27188386)
- [NOG protein co-treated with Vorinostat co-treated with dorsomorphin co-treated with 4-(5-benzo(1,3)dioxol-5-yl-4-pyridin-2-yl-1H-imidazol-2-yl)benzamide] results in increased expression of PKDCC mRNA (PMID 27188386)
- [NOG protein co-treated with Vorinostat co-treated with dorsomorphin co-treated with 4-(5-benzo(1,3)dioxol-5-yl-4-pyridin-2-yl-1H-imidazol-2-yl)benzamide] results in increased expression of PKM mRNA (PMID 27188386)
- [NOG protein co-treated with Vorinostat co-treated with dorsomorphin co-treated with 4-(5-benzo(1,3)dioxol-5-yl-4-pyridin-2-yl-1H-imidazol-2-yl)benzamide] results in increased expression of PLA2G2A mRNA (PMID 27188386)
- [NOG protein co-treated with Vorinostat co-treated with dorsomorphin co-treated with 4-(5-benzo(1,3)dioxol-5-yl-4-pyridin-2-yl-1H-imidazol-2-yl)benzamide] results in increased expression of PLA2G4A mRNA (PMID 27188386)
- [NOG protein co-treated with Vorinostat co-treated with dorsomorphin co-treated with 4-(5-benzo(1,3)dioxol-5-yl-4-pyridin-2-yl-1H-imidazol-2-yl)benzamide] results in increased expression of PLAAT1 mRNA (PMID 27188386)
- [NOG protein co-treated with Vorinostat co-treated with dorsomorphin co-treated with 4-(5-benzo(1,3)dioxol-5-yl-4-pyridin-2-yl-1H-imidazol-2-yl)benzamide] results in increased expression of PLAT mRNA (PMID 27188386)
- [NOG protein co-treated with Vorinostat co-treated with dorsomorphin co-treated with 4-(5-benzo(1,3)dioxol-5-yl-4-pyridin-2-yl-1H-imidazol-2-yl)benzamide] results in increased expression of PLAU mRNA (PMID 27188386)
- [NOG protein co-treated with Vorinostat co-treated with dorsomorphin co-treated with 4-(5-benzo(1,3)dioxol-5-yl-4-pyridin-2-yl-1H-imidazol-2-yl)benzamide] results in increased expression of PLCXD3 mRNA (PMID 27188386)
- [NOG protein co-treated with Vorinostat co-treated with dorsomorphin co-treated with 4-(5-benzo(1,3)dioxol-5-yl-4-pyridin-2-yl-1H-imidazol-2-yl)benzamide] results in increased expression of PLOD2 mRNA (PMID 27188386)
- [NOG protein co-treated with Vorinostat co-treated with dorsomorphin co-treated with 4-(5-benzo(1,3)dioxol-5-yl-4-pyridin-2-yl-1H-imidazol-2-yl)benzamide] results in increased expression of POLR3G mRNA (PMID 27188386)
- [NOG protein co-treated with Vorinostat co-treated with dorsomorphin co-treated with 4-(5-benzo(1,3)dioxol-5-yl-4-pyridin-2-yl-1H-imidazol-2-yl)benzamide] results in increased expression of PPP1R3B mRNA (PMID 27188386)
- [NOG protein co-treated with Vorinostat co-treated with dorsomorphin co-treated with 4-(5-benzo(1,3)dioxol-5-yl-4-pyridin-2-yl-1H-imidazol-2-yl)benzamide] results in increased expression of PREX1 mRNA (PMID 27188386)
- [NOG protein co-treated with Vorinostat co-treated with dorsomorphin co-treated with 4-(5-benzo(1,3)dioxol-5-yl-4-pyridin-2-yl-1H-imidazol-2-yl)benzamide] results in increased expression of PRKCA mRNA (PMID 27188386)
- [NOG protein co-treated with Vorinostat co-treated with dorsomorphin co-treated with 4-(5-benzo(1,3)dioxol-5-yl-4-pyridin-2-yl-1H-imidazol-2-yl)benzamide] results in increased expression of PRKCB mRNA (PMID 27188386)
- [NOG protein co-treated with Vorinostat co-treated with dorsomorphin co-treated with 4-(5-benzo(1,3)dioxol-5-yl-4-pyridin-2-yl-1H-imidazol-2-yl)benzamide] results in increased expression of PRKCH mRNA (PMID 27188386)
- [NOG protein co-treated with Vorinostat co-treated with dorsomorphin co-treated with 4-(5-benzo(1,3)dioxol-5-yl-4-pyridin-2-yl-1H-imidazol-2-yl)benzamide] results in increased expression of PROCR mRNA (PMID 27188386)
- [NOG protein co-treated with Vorinostat co-treated with dorsomorphin co-treated with 4-(5-benzo(1,3)dioxol-5-yl-4-pyridin-2-yl-1H-imidazol-2-yl)benzamide] results in increased expression of PROX1 mRNA (PMID 27188386)
- [NOG protein co-treated with Vorinostat co-treated with dorsomorphin co-treated with 4-(5-benzo(1,3)dioxol-5-yl-4-pyridin-2-yl-1H-imidazol-2-yl)benzamide] results in increased expression of PRRG1 mRNA (PMID 27188386)
- [NOG protein co-treated with Vorinostat co-treated with dorsomorphin co-treated with 4-(5-benzo(1,3)dioxol-5-yl-4-pyridin-2-yl-1H-imidazol-2-yl)benzamide] results in increased expression of PSMB10 mRNA (PMID 27188386)
- [NOG protein co-treated with Vorinostat co-treated with dorsomorphin co-treated with 4-(5-benzo(1,3)dioxol-5-yl-4-pyridin-2-yl-1H-imidazol-2-yl)benzamide] results in increased expression of PWRN1 mRNA (PMID 27188386)
- [NOG protein co-treated with Vorinostat co-treated with dorsomorphin co-treated with 4-(5-benzo(1,3)dioxol-5-yl-4-pyridin-2-yl-1H-imidazol-2-yl)benzamide] results in increased expression of PYGL mRNA (PMID 27188386)
- [NOG protein co-treated with Vorinostat co-treated with dorsomorphin co-treated with 4-(5-benzo(1,3)dioxol-5-yl-4-pyridin-2-yl-1H-imidazol-2-yl)benzamide] results in increased expression of RAB20 mRNA (PMID 27188386)
- [NOG protein co-treated with Vorinostat co-treated with dorsomorphin co-treated with 4-(5-benzo(1,3)dioxol-5-yl-4-pyridin-2-yl-1H-imidazol-2-yl)benzamide] results in increased expression of RAB31 mRNA (PMID 27188386)
- [NOG protein co-treated with Vorinostat co-treated with dorsomorphin co-treated with 4-(5-benzo(1,3)dioxol-5-yl-4-pyridin-2-yl-1H-imidazol-2-yl)benzamide] results in increased expression of RAB3C mRNA (PMID 27188386)
- [NOG protein co-treated with Vorinostat co-treated with dorsomorphin co-treated with 4-(5-benzo(1,3)dioxol-5-yl-4-pyridin-2-yl-1H-imidazol-2-yl)benzamide] results in increased expression of RAB7B mRNA (PMID 27188386)
- [NOG protein co-treated with Vorinostat co-treated with dorsomorphin co-treated with 4-(5-benzo(1,3)dioxol-5-yl-4-pyridin-2-yl-1H-imidazol-2-yl)benzamide] results in increased expression of RASL11B mRNA (PMID 27188386)
- [NOG protein co-treated with Vorinostat co-treated with dorsomorphin co-treated with 4-(5-benzo(1,3)dioxol-5-yl-4-pyridin-2-yl-1H-imidazol-2-yl)benzamide] results in increased expression of RASL12 mRNA (PMID 27188386)
- [NOG protein co-treated with Vorinostat co-treated with dorsomorphin co-treated with 4-(5-benzo(1,3)dioxol-5-yl-4-pyridin-2-yl-1H-imidazol-2-yl)benzamide] results in increased expression of RBM43 mRNA (PMID 27188386)
- [NOG protein co-treated with Vorinostat co-treated with dorsomorphin co-treated with 4-(5-benzo(1,3)dioxol-5-yl-4-pyridin-2-yl-1H-imidazol-2-yl)benzamide] results in increased expression of RBMS3 mRNA (PMID 27188386)
- [NOG protein co-treated with Vorinostat co-treated with dorsomorphin co-treated with 4-(5-benzo(1,3)dioxol-5-yl-4-pyridin-2-yl-1H-imidazol-2-yl)benzamide] results in increased expression of RBP1 mRNA (PMID 27188386)
- [NOG protein co-treated with Vorinostat co-treated with dorsomorphin co-treated with 4-(5-benzo(1,3)dioxol-5-yl-4-pyridin-2-yl-1H-imidazol-2-yl)benzamide] results in increased expression of RCAN1 mRNA (PMID 27188386)
- [NOG protein co-treated with Vorinostat co-treated with dorsomorphin co-treated with 4-(5-benzo(1,3)dioxol-5-yl-4-pyridin-2-yl-1H-imidazol-2-yl)benzamide] results in increased expression of REG1B mRNA (PMID 27188386)
- [NOG protein co-treated with Vorinostat co-treated with dorsomorphin co-treated with 4-(5-benzo(1,3)dioxol-5-yl-4-pyridin-2-yl-1H-imidazol-2-yl)benzamide] results in increased expression of RELN mRNA (PMID 27188386)
- [NOG protein co-treated with Vorinostat co-treated with dorsomorphin co-treated with 4-(5-benzo(1,3)dioxol-5-yl-4-pyridin-2-yl-1H-imidazol-2-yl)benzamide] results in increased expression of RFTN2 mRNA (PMID 27188386)
- [NOG protein co-treated with Vorinostat co-treated with dorsomorphin co-treated with 4-(5-benzo(1,3)dioxol-5-yl-4-pyridin-2-yl-1H-imidazol-2-yl)benzamide] results in increased expression of RGS4 mRNA (PMID 27188386)
- [NOG protein co-treated with Vorinostat co-treated with dorsomorphin co-treated with 4-(5-benzo(1,3)dioxol-5-yl-4-pyridin-2-yl-1H-imidazol-2-yl)benzamide] results in increased expression of RGS5 mRNA (PMID 27188386)
- [NOG protein co-treated with Vorinostat co-treated with dorsomorphin co-treated with 4-(5-benzo(1,3)dioxol-5-yl-4-pyridin-2-yl-1H-imidazol-2-yl)benzamide] results in increased expression of RHOB mRNA (PMID 27188386)
- [NOG protein co-treated with Vorinostat co-treated with dorsomorphin co-treated with 4-(5-benzo(1,3)dioxol-5-yl-4-pyridin-2-yl-1H-imidazol-2-yl)benzamide] results in increased expression of RHOBTB3 mRNA (PMID 27188386)
- [NOG protein co-treated with Vorinostat co-treated with dorsomorphin co-treated with 4-(5-benzo(1,3)dioxol-5-yl-4-pyridin-2-yl-1H-imidazol-2-yl)benzamide] results in increased expression of RIMS1 mRNA (PMID 27188386)
- [NOG protein co-treated with Vorinostat co-treated with dorsomorphin co-treated with 4-(5-benzo(1,3)dioxol-5-yl-4-pyridin-2-yl-1H-imidazol-2-yl)benzamide] results in increased expression of RND3 mRNA (PMID 27188386)
- [NOG protein co-treated with Vorinostat co-treated with dorsomorphin co-treated with 4-(5-benzo(1,3)dioxol-5-yl-4-pyridin-2-yl-1H-imidazol-2-yl)benzamide] results in increased expression of RREB1 mRNA (PMID 27188386)
- [NOG protein co-treated with Vorinostat co-treated with dorsomorphin co-treated with 4-(5-benzo(1,3)dioxol-5-yl-4-pyridin-2-yl-1H-imidazol-2-yl)benzamide] results in increased expression of RUNX1T1 mRNA (PMID 27188386)
- [NOG protein co-treated with Vorinostat co-treated with dorsomorphin co-treated with 4-(5-benzo(1,3)dioxol-5-yl-4-pyridin-2-yl-1H-imidazol-2-yl)benzamide] results in increased expression of S100A10 mRNA (PMID 27188386)
- [NOG protein co-treated with Vorinostat co-treated with dorsomorphin co-treated with 4-(5-benzo(1,3)dioxol-5-yl-4-pyridin-2-yl-1H-imidazol-2-yl)benzamide] results in increased expression of S100A11 mRNA (PMID 27188386)
- [NOG protein co-treated with Vorinostat co-treated with dorsomorphin co-treated with 4-(5-benzo(1,3)dioxol-5-yl-4-pyridin-2-yl-1H-imidazol-2-yl)benzamide] results in increased expression of S100A6 mRNA (PMID 27188386)
- [NOG protein co-treated with Vorinostat co-treated with dorsomorphin co-treated with 4-(5-benzo(1,3)dioxol-5-yl-4-pyridin-2-yl-1H-imidazol-2-yl)benzamide] results in increased expression of S100B mRNA (PMID 27188386)
- [NOG protein co-treated with Vorinostat co-treated with dorsomorphin co-treated with 4-(5-benzo(1,3)dioxol-5-yl-4-pyridin-2-yl-1H-imidazol-2-yl)benzamide] results in increased expression of SAMD11 mRNA (PMID 27188386)
- [NOG protein co-treated with Vorinostat co-treated with dorsomorphin co-treated with 4-(5-benzo(1,3)dioxol-5-yl-4-pyridin-2-yl-1H-imidazol-2-yl)benzamide] results in increased expression of SAMD5 mRNA (PMID 27188386)
- [NOG protein co-treated with Vorinostat co-treated with dorsomorphin co-treated with 4-(5-benzo(1,3)dioxol-5-yl-4-pyridin-2-yl-1H-imidazol-2-yl)benzamide] results in increased expression of SAT1 mRNA (PMID 27188386)
- [NOG protein co-treated with Vorinostat co-treated with dorsomorphin co-treated with 4-(5-benzo(1,3)dioxol-5-yl-4-pyridin-2-yl-1H-imidazol-2-yl)benzamide] results in increased expression of SCG3 mRNA (PMID 27188386)
- [NOG protein co-treated with Vorinostat co-treated with dorsomorphin co-treated with 4-(5-benzo(1,3)dioxol-5-yl-4-pyridin-2-yl-1H-imidazol-2-yl)benzamide] results in increased expression of SCGN mRNA (PMID 27188386)
- [NOG protein co-treated with Vorinostat co-treated with dorsomorphin co-treated with 4-(5-benzo(1,3)dioxol-5-yl-4-pyridin-2-yl-1H-imidazol-2-yl)benzamide] results in increased expression of SCN3A mRNA (PMID 27188386)
- [NOG protein co-treated with Vorinostat co-treated with dorsomorphin co-treated with 4-(5-benzo(1,3)dioxol-5-yl-4-pyridin-2-yl-1H-imidazol-2-yl)benzamide] results in increased expression of SCN4B mRNA (PMID 27188386)
- [NOG protein co-treated with Vorinostat co-treated with dorsomorphin co-treated with 4-(5-benzo(1,3)dioxol-5-yl-4-pyridin-2-yl-1H-imidazol-2-yl)benzamide] results in increased expression of SCRG1 mRNA (PMID 27188386)
- [NOG protein co-treated with Vorinostat co-treated with dorsomorphin co-treated with 4-(5-benzo(1,3)dioxol-5-yl-4-pyridin-2-yl-1H-imidazol-2-yl)benzamide] results in increased expression of SEC16B mRNA (PMID 27188386)
- [NOG protein co-treated with Vorinostat co-treated with dorsomorphin co-treated with 4-(5-benzo(1,3)dioxol-5-yl-4-pyridin-2-yl-1H-imidazol-2-yl)benzamide] results in increased expression of SEMA3C mRNA (PMID 27188386)
- [NOG protein co-treated with Vorinostat co-treated with dorsomorphin co-treated with 4-(5-benzo(1,3)dioxol-5-yl-4-pyridin-2-yl-1H-imidazol-2-yl)benzamide] results in increased expression of SEMA3E mRNA (PMID 27188386)
- [NOG protein co-treated with Vorinostat co-treated with dorsomorphin co-treated with 4-(5-benzo(1,3)dioxol-5-yl-4-pyridin-2-yl-1H-imidazol-2-yl)benzamide] results in increased expression of SEMA5A mRNA (PMID 27188386)
- [NOG protein co-treated with Vorinostat co-treated with dorsomorphin co-treated with 4-(5-benzo(1,3)dioxol-5-yl-4-pyridin-2-yl-1H-imidazol-2-yl)benzamide] results in increased expression of SERPINB9 mRNA (PMID 27188386)
- [NOG protein co-treated with Vorinostat co-treated with dorsomorphin co-treated with 4-(5-benzo(1,3)dioxol-5-yl-4-pyridin-2-yl-1H-imidazol-2-yl)benzamide] results in increased expression of SETDB2 mRNA (PMID 27188386)
- [NOG protein co-treated with Vorinostat co-treated with dorsomorphin co-treated with 4-(5-benzo(1,3)dioxol-5-yl-4-pyridin-2-yl-1H-imidazol-2-yl)benzamide] results in increased expression of SEZ6 mRNA (PMID 27188386)
- [NOG protein co-treated with Vorinostat co-treated with dorsomorphin co-treated with 4-(5-benzo(1,3)dioxol-5-yl-4-pyridin-2-yl-1H-imidazol-2-yl)benzamide] results in increased expression of SFMBT2 mRNA (PMID 27188386)
- [NOG protein co-treated with Vorinostat co-treated with dorsomorphin co-treated with 4-(5-benzo(1,3)dioxol-5-yl-4-pyridin-2-yl-1H-imidazol-2-yl)benzamide] results in increased expression of SFN mRNA (PMID 27188386)
- [NOG protein co-treated with Vorinostat co-treated with dorsomorphin co-treated with 4-(5-benzo(1,3)dioxol-5-yl-4-pyridin-2-yl-1H-imidazol-2-yl)benzamide] results in increased expression of SGK3 mRNA (PMID 27188386)
- [NOG protein co-treated with Vorinostat co-treated with dorsomorphin co-treated with 4-(5-benzo(1,3)dioxol-5-yl-4-pyridin-2-yl-1H-imidazol-2-yl)benzamide] results in increased expression of SHC1 mRNA (PMID 27188386)
- [NOG protein co-treated with Vorinostat co-treated with dorsomorphin co-treated with 4-(5-benzo(1,3)dioxol-5-yl-4-pyridin-2-yl-1H-imidazol-2-yl)benzamide] results in increased expression of SHOX2 mRNA (PMID 27188386)
- [NOG protein co-treated with Vorinostat co-treated with dorsomorphin co-treated with 4-(5-benzo(1,3)dioxol-5-yl-4-pyridin-2-yl-1H-imidazol-2-yl)benzamide] results in increased expression of SLC16A4 mRNA (PMID 27188386)
- [NOG protein co-treated with Vorinostat co-treated with dorsomorphin co-treated with 4-(5-benzo(1,3)dioxol-5-yl-4-pyridin-2-yl-1H-imidazol-2-yl)benzamide] results in increased expression of SLC18B1 mRNA (PMID 27188386)
- [NOG protein co-treated with Vorinostat co-treated with dorsomorphin co-treated with 4-(5-benzo(1,3)dioxol-5-yl-4-pyridin-2-yl-1H-imidazol-2-yl)benzamide] results in increased expression of SLC1A3 mRNA (PMID 27188386)
- [NOG protein co-treated with Vorinostat co-treated with dorsomorphin co-treated with 4-(5-benzo(1,3)dioxol-5-yl-4-pyridin-2-yl-1H-imidazol-2-yl)benzamide] results in increased expression of SLC25A12 mRNA (PMID 27188386)
- [NOG protein co-treated with Vorinostat co-treated with dorsomorphin co-treated with 4-(5-benzo(1,3)dioxol-5-yl-4-pyridin-2-yl-1H-imidazol-2-yl)benzamide] results in increased expression of SLC25A16 mRNA (PMID 27188386)
- [NOG protein co-treated with Vorinostat co-treated with dorsomorphin co-treated with 4-(5-benzo(1,3)dioxol-5-yl-4-pyridin-2-yl-1H-imidazol-2-yl)benzamide] results in increased expression of SLC2A3 mRNA (PMID 27188386)
- [NOG protein co-treated with Vorinostat co-treated with dorsomorphin co-treated with 4-(5-benzo(1,3)dioxol-5-yl-4-pyridin-2-yl-1H-imidazol-2-yl)benzamide] results in increased expression of SLC30A10 mRNA (PMID 27188386)
- [NOG protein co-treated with Vorinostat co-treated with dorsomorphin co-treated with 4-(5-benzo(1,3)dioxol-5-yl-4-pyridin-2-yl-1H-imidazol-2-yl)benzamide] results in increased expression of SLC39A8 mRNA (PMID 27188386)
